# EIF2S2
Organism: Homo sapiens
Identifier: P20042
Protein name: Eukaryotic translation initiation factor 2 subunit 2

Regulation collected from pathway and interaction resources:
1. CSNK2A1 (Casein kinase II subunit alpha) activates EIF2S2 [HINT, HPRD, HPRD-phos, Lit-BM-17, PhosphoPoint, PhosphoSite, SIGNOR, iPTMnet, phosphoELM; PMID 12901717, 35271311, 18452278, 18669648, 18691976, 19651622, 20068231, 8024572, 17081983, 22113938, 16225457]
2. EIF5 (Eukaryotic translation initiation factor 5) inhibits EIF2S2 [BioGRID, HINT, HPRD, SPIKE, Wang; PMID 10805737, 11092890, 35271311, 38287194, 9395514, 16189514]
3. EIF1 (Eukaryotic translation initiation factor 1) activates EIF2S2 [HINT, Wang; PMID 32680882, 32883864, 33289941, 35489072, 37802027]
4. EIF1AX (Eukaryotic translation initiation factor 1A, X-chromosomal) activates EIF2S2 [HINT, Wang; PMID 32680882, 33289941, 35489072, 37802027, 38287194]
5. EIF2B4 (Translation initiation factor eIF2B subunit delta) activates EIF2S2 [HPRD, SIGNOR, SPIKE; PMID 16288713, 9446619, 15054402, 16189514]
6. EIF2B5 (Translation initiation factor eIF2B subunit epsilon) activates EIF2S2 [HINT, HPRD, SIGNOR, Wang; PMID 10805739, 9446619, 15054402]
7. EIF2B1 (Translation initiation factor eIF2B subunit alpha) activates EIF2S2 [HPRD, SIGNOR; PMID 9446619, 15054402]
8. EIF2B3 (Translation initiation factor eIF2B subunit gamma) activates EIF2S2 [HPRD, SIGNOR; PMID 16288713, 15054402]
9. EIF4G2 (Eukaryotic translation initiation factor 4 gamma 2) activates EIF2S2 [HPRD, SIGNOR, SPIKE; PMID 16932749, 29530922]
10. CASP3 (Caspase-3) inhibits EIF2S2 [SPIKE; PMID 10672017]
11. CSNK2A1+CSNK2B complex acts on EIF2S2 [SPIKE; PMID 10216940]
12. EIF2B2 (Translation initiation factor eIF2B subunit beta) activates EIF2S2 [SIGNOR; PMID 15054402]
13. NRF1 (Nuclear respiratory factor 1) activates EIF2S2 [SPIKE; PMID 16230352]
14. PRKACA (cAMP-dependent protein kinase catalytic subunit alpha) acts on EIF2S2 [PhosphoSite, iPTMnet; PMID 8024572]
15. PRKDC (DNA-dependent protein kinase catalytic subunit) acts on EIF2S2 [HPRD, PhosphoPoint; PMID 9442054]
16. Signalling regulators without a cited paper, each inhibits EIF2S2: GSK3A [Cui2007, Wang]
17. NRF1 (Nuclear respiratory factor 1) induces transcription of EIF2S2 [ENCODE-proximal, ExTRI, NTNU.Curated; PMID 24250222]
18. Phosphorylation at Ser2 by CSNK2A1 [HPRD, KEA, PhosphoSite, SIGNOR, phosphoELM; PMID 18452278, 18691976, 19651622, 20068231, 8024572, 17081983, 16225457]
19. Phosphorylation at Ser67 by CSNK2A1 [HPRD, KEA, PhosphoSite, SIGNOR, phosphoELM; PMID 18452278, 18669648, 19651622, 20068231, 8024572, 16225457]
20. Phosphorylation at Ser218 by PRKACA [KEA; PMID 8024572]
21. Binding partners, no direction known: APLP1 [HPRD, SPIKE; PMID 16169070]; APP [HINT, InnateDB; PMID 21244100, 21832049]; CCDC90B [HPRD, SPIKE; PMID 16169070]; CEP126 [HPRD, SPIKE; PMID 16169070, 17145710]; CRMP1 [HPRD, SPIKE; PMID 16169070]; CSNK2B [HPRD, Lit-BM-17, SPIKE; PMID 12901717, 16713569]; EIF2S1 [BioGRID, HINT, HPRD, IntAct, Lit-BM-17, Wang; PMID 11041858, 16288713, 16932749, 33961781, 37802027, 26186194]; EIF2S3 [HINT, IntAct, Lit-BM-17, SPIKE, Wang; PMID 16288713, 31048492, 32680882, 32883864, 33220178, 33289941, 33961781, 35271311, 35489072, 37802027, 38287194, 26186194]; JUN [HINT, IntAct; PMID 25609649, 32814053]; NCK1 [HPRD, Lit-BM-17, SPIKE; PMID 11959995, 16189514]; PLEKHM1 [HPRD, SPIKE; PMID 16169070]; TLE1 [HPRD, SPIKE; PMID 16169070]; TP53 [HPRD, SPIKE; PMID 16169070, 16713569]; UNC119 [HPRD, SPIKE; PMID 16169070]; ZBTB16 [HPRD, SPIKE; PMID 16169070]

Intercellular roles and location: intracellular
NetPath pathways: Brain-derived neurotrophic factor (BDNF); Thymic stromal lymphopoietin (TSLP)